MNXR143118: Glycolipid 1,6-alpha-D-mannosyltransferase (uterus)

Reaction: 10 GDP (MNXM1103285) + (alpha-D-mannosyl)2-beta-D-mannosyl-diacetylchitobiosyldiphosphodolichol, human uterine homolog (MNXM9444) = Alpha-D-mannosyl-beta-D-mannosyl-diacylchitobiosyldiphosphodolichol, human uterine homolog (MNXM1103825) + 10 GDP-alpha-D-mannose (MNXM1104188)
Not balanced or not checked.
Compounds:
- GDP (MNXM1103285; chebi:58189), C10H12N5O11P2, charge -3, SMILES NC1=NC2=C(N=CN2[C@@H]2O[C@H](COP(=O)([O-])OP(=O)([O-])[O-])[C@@H](O)[C@H]2O)C(=O)N1
- (alpha-D-mannosyl)2-beta-D-mannosyl-diacetylchitobiosyldiphosphodolichol, human uterine homolog (MNXM9444; biggM:m2mpdol_U)
- Alpha-D-mannosyl-beta-D-mannosyl-diacylchitobiosyldiphosphodolichol, human uterine homolog (MNXM1103825; biggM:m1mpdol_U), C53H92N2O27P2, charge 0, SMILES CC(C)=CCC/C(C)=C/CC/C(C)=C/CC/C(C)=C/CCC(C)CCOP(=O)(O)OP(=O)(O)O[C@H]1O[C@H](CO)[C@@H](O[C@@H]2O[C@H](CO)[C@@H](O[C@@H]3O[C@H](CO)[C@@H](O)[C@H](O[C@H]4O[C@H](CO)[C@@H](O)[C@H](O)[C@@H]4O)[C@@H]3O)[C@H](O)[C@H]2N=C(C)O)[C@H](O)[C@H]1N=C(C)O
- GDP-alpha-D-mannose (MNXM1104188; chebi:57527), C16H23N5O16P2, charge -2, SMILES NC1=NC2=C(N=CN2[C@@H]2O[C@H](COP(=O)([O-])OP(=O)([O-])O[C@H]3O[C@H](CO)[C@@H](O)[C@H](O)[C@@H]3O)[C@@H](O)[C@H]2O)C(=O)N1

The same reaction in each source database:
- BiGG G16MT_U (Glycolipid 1,6-alpha-D-mannosyltransferase (uterus)): GDP C10H12N5O11P2 + H+ + 0.1 (alpha-D-mannosyl)2-beta-D-mannosyl-diacetylchitobiosyldiphosphodolichol, human uterine homolog = GDP-D-mannose + 0.1 Alpha-D-mannosyl-beta-D-mannosyl-diacylchitobiosyldiphosphodolichol, human uterine homolog
